Type: synthetic organic

Targets:
- OX1 receptor [HCRTR1] (agonist; pEC50 6.6-8.4; human; The value determined depends on the response measured.; PMID 31654653)
- OX2 receptor [HCRTR2] (agonist, full agonist, selective; pEC50 8.3; human; PMID 31654653)

Ligand: danavorexton